9-methylthiononylhydroximoyl-glutathione (cpd23405) in ModelSEED biochemistry

formula C20H35N4O7S2, charge -1, mass 508.0; SMILES CSCCCCCCCC/C(=N/O)SC[C@H](NC(=O)CC[C@H]([NH3+])C(=O)[O-])C(=O)NCC(=O)[O-]; InChIKey GPZLPQNMTKAECU-QNPAVUSQSA-M

Synonyms: (E)-1-(glutathion-S-yl)-N-hydroxy-omega-(methylsulfanyl)nonan-1-imine; (Z)-1-(glutathion-S-yl)-N-hydroxy-omega-(methylsulfanyl)nonan-1-imine

MetaCyc CPD-12405

Formed in:
- GSH + 9-methylthiononanonitrile oxide => H2O + 9-methylthiononylhydroximoyl-glutathione (rxn21816)
- O2 + GSH + 9-Methylthiononanaldoxime + Reduced flavin <=> 2 H2O + H+ + Flavin + 9-methylthiononylhydroximoyl-glutathione (rxn47047)
Consumed in:
- H2O + 9-methylthiononylhydroximoyl-glutathione <=> L-Glutamate + 9-methylthiononylhydroximoyl-cysteinylglycine (rxn21824)